MNXR178059: [Methionine synthase] reductase

Reaction: 2 S-adenosyl-L-homocysteine + NADP(+) + 2 METHIONINE-SYNTHASE-METHYLCOBALAMIN = 2 S-adenosyl-L-methionine + Methionine-synthase-cob-I-alamins + 2 METHIONINE-SYNTHASE-COBALAMIN + NADPH
Not balanced or not checked.
Compounds:
- S-adenosyl-L-homocysteine (MNXM1102167; chebi:57856), C14H20N6O5S, charge 0, SMILES NC1=NC=NC2=C1N=CN2[C@@H]1O[C@H](CSCC[C@H]([NH3+])C(=O)[O-])[C@@H](O)[C@H]1O
- NADP(+) (MNXM5; chebi:58349), C21H25N7O17P3, charge -3, SMILES NC(=O)C1=CC=C[N+]([C@@H]2O[C@H](COP(=O)([O-])OP(=O)([O-])OC[C@H]3O[C@@H](N4C=NC5=C4N=CN=C5N)[C@H](OP(=O)([O-])[O-])[C@@H]3O)[C@@H](O)[C@H]2O)=C1
- METHIONINE-SYNTHASE-METHYLCOBALAMIN (MNXM741433; seedM:cpd27445), C69H97CoN16O15P*2, charge -1, SMILES [*][NH2+][C@@H](CC1=CN=CN1[Co-3]123(C)N4C5=C(CCC(N)=O)[C@](C)(CC(N)=O)C4=C(C)C4=[N+]1[C@@](C)([C@H]1[C@H](CC(N)=O)[C@@](C)(CCC(=O)NC[C@@H](C)OP(=O)([O-])O[C@H]6[C@@H](O)[C@@H](N7C=NC8=CC(C)=C(C)C=C87)O[C@@H]6CO)C(=C(C)C6=[N+]2C(=C5)C(C)(C)[C@@H]6CCC(N)=O)N13)[C@@](C)(CC(N)=O)[C@@H]4CCC(N)=O)C([*])=O
- S-adenosyl-L-methionine (MNXM1363767; chebi:59789), C15H23N6O5S, charge 1, SMILES C[S+](CC[C@H]([NH3+])C(=O)[O-])C[C@H]1O[C@@H](N2C=NC3=C2N=CN=C3N)[C@H](O)[C@@H]1O
- Methionine-synthase-cob-I-alamins (MNXM531801; seedM:cpd29403)
- METHIONINE-SYNTHASE-COBALAMIN (MNXM531802; seedM:cpd29335)
- NADPH (MNXM738702; chebi:57783), C21H26N7O17P3, charge -4, SMILES NC(=O)C1=CN([C@@H]2O[C@H](COP(=O)([O-])OP(=O)([O-])OC[C@H]3O[C@@H](N4C=NC5=C4N=CN=C5N)[C@H](OP(=O)([O-])[O-])[C@@H]3O)[C@@H](O)[C@H]2O)C=CC1
EC numbers: 1.16.1.8 ([methionine synthase] reductase)

The same reaction in each source database:
- ModelSEED rxn27474 ([Methionine synthase] reductase; 1.16.1.8-RXN.m): NADP + 2 S-Adenosyl-homocysteine + 2 METHIONINE-SYNTHASE-METHYLCOBALAMIN = NADPH + 2 S-Adenosyl-L-methionine + 2 METHIONINE-SYNTHASE-COBALAMIN + Methionine-synthase-cob-I-alamins
